Epigenetic regulation of gene expression

Organism: Homo sapiens
Source: Reactome R-HSA-212165; GO: epigenetic regulation of gene expression (GO:0040029)

Epigenetic processes regulate gene expression by modulating the frequency, rate, or extent of gene expression in a mitotically or meiotically heritable way that does not entail a change in the DNA sequence. Originally the definition applied only to heritability across generations but later also encompassed the heritable changes that occur during cellular differentiation within one organism.
Molecular analysis shows epigenetic changes comprise covalent modifications, such as methylation and acetylation, to DNA and histones. RNA interference has been implicated in the initiation of some epigenetic changes, for example transcriptional silencing of transposons. Proteins which bind to the modified DNA and histones are then responsible for repressing transcription and for maintaining the epigenetic modifications during cell division.
During differentiation, patterns of gene expression are established by polycomb complexes PRC1 and PRC2. PRC2 methylates histones and DNA to produce the initial marks of repression: trimethylated lysine-27 on histone H3 (H3K27me3) and 5-methylcytosine in DNA. PRC2, through its component EZH2 or, in some complexes, EZH1 trimethylates lysine-27 of histone H3. The H3K27me3 produced by PRC2 is bound by the Polycomb subunit of PRC1. PRC1 ubiquitinates histone H2A and maintains repression.
PRC2 and other epigenetic systems modulate gene expression through DNA methyation, the transfer of a methyl group from S-adenosylmethionine to the 5 position of cytosine in DNA by a family of DNA methyltransferases (DNMTs): DNMT1, DNMT3A, and DNMT3B.
In the reverse process TET1,2,3 and TDG demethylate DNA through the oxidation of the methyl group of 5-methylcytosine by TET enzymes and the excision of the oxidized product (5-formylcytosine or 5-carboxylcytosine) by TDG.
Ribosomal RNA (rRNA) genes are activated and deactivated according to the metabolic requirements of the cell. Positive epigenetic regulation of rRNA expression occurs through chromatin modifications produced by activators such as ERCC6 (CSB), the B-WICH complex, and histone acetylases such as KAT2B (PCAF). Negative epigenetic regulation of rRNA expression occurs through chromatin modifications produced by repressors such as the eNoSC complex, SIRT1, and the NoRC complex.
WDR5 is a component of six histone methyltransferases and three histone acetyltransferases involved in epigenetic regulation of gene expression (reviewed in Guarnaccia and Tansey 2018).
Endogenous retroelements are transposable elements that transpose to new genomic locations via an RNA intermediate and reverse transcription. Retroelements are silenced epigenetically in the human genome by mechanisms that include PIWI-interacting small RNAs (piRNAs) that transcriptionally silence retroelements through an RNA interference mechanism, KRAB-ZFP zinc finger-type repressors that bind specific DNA sequences in retroelements, and the HUSH complex that recognizes retroelements through nascent RNA or through existing histone H3 lysine-9 trimethylation (Almeida et al. 2022).
PMID: 29385767, 35307201, 12610534

Parent pathway: Gene expression (Transcription)
Child pathways:
- Negative epigenetic regulation of rRNA expression
- Oxidative demethylation of DNA
- Positive epigenetic regulation of rRNA expression
- PRC2 methylates histones and DNA
- DNA methylation
- Regulation of endogenous retroelements
- Epigenetic regulation by WDR5-containing histone modifying complexes

Participating genes (sub-pathways included) (294): ABL1, ACSL1, ACSS3, ACTB, ACTL6A, ADIPOQ, AEBP2, AGPAT2, AJUBA, AKAP8L, ANGPTL4, ARID1A, ARID1B, ARID4B, ASH2L, ATF7IP, BAZ1B, BAZ2A, BCL7A, BCL7B, BCL7C, BOD1, BOD1L1, C19orf84, CBX3, CBX5, CCNC, CCNH, CD36, CDK5, CDK7, CDK8, CEBPA, CHD3, CHD4, CIDEC, CREBBP, CXXC1, DDX21, DEK, DGAT2, DNMT1, DNMT3A, DNMT3B, DNMT3L, DPF1, DPF2, DPF3, DPY30, DR1, EED, EHMT1, EHMT2, ELOVL5, ENSG00000266658, EP300, EPOP, ERCC2, ERCC3, ERCC6, EZH1, EZH2, EZHIP, FABP4, GATAD2A, GATAD2B, GPAM, GPS2, GSK3B, GTF2H1, GTF2H2, GTF2H3, GTF2H4, GTF2H5, H2AB1, H2AC14, H2AC18, H2AC20, H2AC4, H2AC6, H2AC7, H2AJ, H2AX, H2AZ2, H2BC1, H2BC11, H2BC12, H2BC12L, H2BC13, H2BC14, H2BC15, H2BC17, H2BC21, H2BC26, H2BC3, H2BC4, H2BC5, H2BC9, H3-3A, H3C1, H3C15, H4C1, HCFC1, HCFC2, HDAC1, HDAC2, HDAC3, J01866, JARID2, KANSL1, KANSL2, KANSL3, KAT14, KAT2A, KAT2B, KAT8, KDM6A, KMT2A, KMT2B, KMT2C, KMT2D, LIPE, LPIN1, LPL, M11167, MBD2, MBD3, MBIP, MCRS1, MED1, MED10, MED12, MED13, MED14, MED16, MED17, MED20, MED23, MED24, MED27, MED30, MED31, MED4, MED6, MED7, MEN1, MGLL, MNAT1, MORC2, MPHOSPH8, MTA1, MTA2, MTA3, MTF2, MTREX, MYBBP1A, MYO1C, NCOA1, NCOA2, NCOA3, NCOA6, NCOR1, NCOR2, NR5A2, OGT, PAGR1, PAXIP1, PDK4, PEX11A, PHF1, PHF19, PHF20, PHF20L1, PHLDA1, PIWIL4, PLIN1, PLIN2, PLIN4, PNPLA2, POLR1A, POLR1B, POLR1C, POLR1D, POLR1E, POLR1F, POLR1G, POLR1H, POLR2E, POLR2F, POLR2H, POLR2K, POLR2L, PPARG, PPARGC1A, PPARGC1B, PPHLN1, PSIP1, RB1, RBBP4, RBBP5, RBBP7, RBM7, RRP8, RXRA, SAP130, SAP18, SAP30, SAP30BP, SAP30L, SCD, SCD5, SETD1A, SETD1B, SETDB1, SF3B1, SGF29, SIN3A, SIN3B, SIRT1, SMARCA2, SMARCA4, SMARCA5, SMARCB1, SMARCC1, SMARCC2, SMARCD1, SMARCD2, SMARCD3, SMARCE1, SPOCD1, SS18, SS18L1, SUDS3, SUMO2, SUV39H1, SUZ12, TADA2A, TADA3, TAF1A, TAF1B, TAF1C, TAF1D, TASOR, TASP1, TBL1X, TBL1XR1, TBP, TDG, TET1, TET2, TET3, THRSP, TRIM28, TTF1, U13369, UBE2I, UBTF, UHRF1, V00589, WDR5, WDR82, YEATS2, ZCCHC8, ZNF136, ZNF141, ZNF224, ZNF257, ZNF264, ZNF273, ZNF28, ZNF30, ZNF317, ZNF320, ZNF324, ZNF331, ZNF33A, ZNF354A, ZNF382, ZNF418, ZNF425, ZNF454, ZNF519, ZNF534, ZNF547, ZNF610, ZNF649, ZNF669, ZNF680, ZNF708, ZNF765, ZNF778, ZNF816, ZNF93, ZZZ3